Organism: Bacillus subtilis 168
Source: SubtiWiki

Genes in order:
1. papB (BSU_13860): Xaa-Pro amino-peptidase
2. ykvZ (BSU_13870): transcriptional regulator (LacI family)
3. glcT (BSU_13880): transcriptional antiterminator of the ptsG-ptsH-ptsI operon

Operon: papB to glcT operon
